ZDB-PUB-190501-6
GO-CAM causal activity model. Organism: Danio rerio.

Activities:
1. activity of gpr137ba [mutant phenotype: PMID 31036939]
   is causally upstream of or within regulation of lysosome size [mutant phenotype: PMID 31036939]

Gene products: gpr137ba